6-chloroacetyl-2-dimethylaminonaphthalene
Rattus norvegicus, Comparative Toxicogenomics Database, MeSH C478192

Interactions in context:
- MGST1 protein affects the metabolism of 6-chloroacetyl-2-dimethylaminonaphthalene (PMID 12470677)
